Pathway: Non-small cell lung cancer
KEGG reference pathway map05223
Class: Human Diseases > Cancer: specific types

Lung cancer is a leading cause of cancer death among men and women in industrialized countries. Non-small-cell lung cancer (NSCLC) accounts for approximately 85% of lung cancer and represents a heterogeneous group of cancers, consisting mainly of squamous cell (SCC), adeno (AC) and large-cell carcinoma. Molecular mechanisms altered in NSCLC include activation of oncogenes, such as K-RAS, EGFR and EML4-ALK, and inactivation of tumorsuppressor genes, such as p53, p16INK4a, RAR-beta, and RASSF1. Point mutations within the K-RAS gene inactivate GTPase activity and the p21-RAS protein continuously transmits growth signals to the nucleus. Mutations or overexpression of EGFR leads to a proliferative advantage. EML4-ALK fusion leads to constitutive ALK activation, which causes cell proliferation, invasion, and inhibition of apoptosis. Inactivating mutation of p53 can lead to more rapid proliferation and reduced apoptosis. The protein encoded by the p16INK4a inhibits formation of CDK-cyclin-D complexes by competitive binding of CDK4 and CDK6. Loss of p16INK4a expression is a common feature of NSCLC. RAR-beta is a nuclear receptor that bears vitamin-A-dependent transcriptional activity. RASSF1A is able to form heterodimers with Nore-1, an RAS effector.Therefore loss of RASSF1A might shift the balance of RAS activity towards a growth-promoting effect.

Interactions and regulation
* Retinoate/9-cis-Retinoic acid has lost its interaction with the complex of RARB + RXRA/RXRB/RXRG.
* The complex of RASSF1 + RASSF5 has lost its interaction with STK4.
* CDKN2A has lost its interaction with the complex of CDK4/CDK6 + CCND1.
* The complex of CDK4/CDK6 + CCND1 phosphorylates RB1.
* KRAS activates RASSF1, PIK3CA_B_D/PIK3R1_2_3 and BRAF/RAF1/ARAF.
* RASSF1 binds RASSF5.
* RASSF1 has lost its interaction with CCND1.
* PIK3CA_B_D/PIK3R1_2_3 activates Phosphatidylinositol-3,4,5-trisphosphate.
* Phosphatidylinositol-3,4,5-trisphosphate activates AKT and PDPK1.
* PDPK1 activates AKT by phosphorylation.
* AKT inhibits BAD, CASP9 and FOXO3 by phosphorylation.
* BRAF/RAF1/ARAF activates MAP2K1/MAP2K2 by phosphorylation.
* MAP2K1/MAP2K2 activates ERK by phosphorylation.
* ERK induces expression of CCND1.
* transcription factor E2F1/transcription factor E2F2/transcription factor E2F3 dissociates from RB1.
* EGF activates EGFR and ERBB2.
* ERBB2 activates GRB2 and PIK3CA_B_D.
* ERBB2 activates PLCG1/PLCG2 by phosphorylation.
* GRB2 activates SOS.
* SOS activates HRAS/KRAS/NRAS.
* HRAS/KRAS/NRAS activates BRAF/RAF1/ARAF.
* PLCG1/PLCG2 activates Calcium cation and Diacylglycerol.
* Diacylglycerol activates PRKCA/PRKCB/PRKCG.
* PRKCA/PRKCB/PRKCG activates BRAF/RAF1/ARAF.
* Calcium cation activates PRKCA/PRKCB/PRKCG.
* PIK3CA_B_D activates Phosphatidylinositol-3,4,5-trisphosphate.
* EGFR activates GRB2 and PIK3CA_B_D.
* EGFR activates PLCG1/PLCG2 by phosphorylation.
* TGFA activates EGFR and ERBB2.
* HGF activates MET.
* MET activates GRB2 and PIK3CA_B_D.
* TP53 has lost its interaction with CDKN1A, GADD45, BAX, BAK, DDB2 and POLK.
* EML4/ALK activates PIK3CA_B_D and JAK3.
* EML4/ALK indirectly activates HRAS/KRAS/NRAS.
* JAK3 activates STAT3/STAT5A/STAT5B by phosphorylation.
* KIF5/RET is linked to HRAS/KRAS/NRAS (relation type not given).

Orthologs on the map
* phosphatidylinositol-4,5-bisphosphate 3-kinase catalytic subunit alpha/beta/delta (PIK3CA_B_D, K00922) [EC 2.7.1.153]: human PIK3CA, PIK3CB, PIK3CD, PIK3CG
* phosphatidylinositol phospholipase C, gamma-1 (PLCG1, K01116) [EC 3.1.4.11]: human PLCG1
* bis(5'-adenosyl)-triphosphatase (FHIT, K01522) [EC 3.6.1.29]: human FHIT; budding yeast HNT2
* cyclin-dependent kinase 4 (CDK4, K02089) [EC 2.7.11.22]: human CDK4
* cyclin-dependent kinase 6 (CDK6, K02091) [EC 2.7.11.22]: human CDK6
* Bcl-2-antagonist of cell death (BAD, K02158): human BAD
* apoptosis regulator BAX (BAX, K02159): human BAX
* phosphoinositide-3-kinase regulatory subunit alpha/beta/delta (PIK3R1_2_3, K02649): human P3R3URF-PIK3R3, PIK3R5, PIK3R1, PIK3R2, PIK3R3
* classical protein kinase C alpha type (PRKCA, K02677) [EC 2.7.11.13]: human PRKCA, PRKCB, PRKCG; budding yeast PKC1
* GTPase HRas (HRAS, K02833): human HRAS
* son of sevenless (SOS, K03099): human SOS1, SOS2; budding yeast CDC25
* DNA polymerase kappa (POLK, K03511) [EC 2.7.7.7]: human POLK
* epidermal growth factor (EGF, K04357): human EGF
* epidermal growth factor receptor (EGFR, ERBB1, K04361) [EC 2.7.10.1]: human EGFR
* growth factor receptor-bound protein 2 (GRB2, K04364): human GRB2
* B-Raf proto-oncogene serine/threonine-protein kinase (BRAF, K04365) [EC 2.7.11.1]: human BRAF
* RAF proto-oncogene serine/threonine-protein kinase (RAF1, K04366) [EC 2.7.11.1]: human RAF1
* mitogen-activated protein kinase kinase 1 (MAP2K1, MEK1, K04368) [EC 2.7.12.2]: human MAP2K1
* mitogen-activated protein kinase kinase 2 (MAP2K2, MEK2, K04369) [EC 2.7.12.2]: human MAP2K2
* mitogen-activated protein kinase 1/3 (ERK, MAPK1_3, K04371) [EC 2.7.11.24]: human MAPK1, MAPK3; budding yeast FUS3, KSS1
* caspase 9 (CASP9, K04399) [EC 3.4.22.62]: human CASP9
* growth arrest and DNA-damage-inducible protein (GADD45, K04402): human GADD45G, GADD45A, GADD45B
* serine/threonine kinase 4 (STK4, MST1, K04411): human STK4
* tumor protein p53 (TP53, P53, K04451): human TP53
* RAC serine/threonine-protein kinase (AKT, K04456) [EC 2.7.11.1]: human AKT3, AKT1, AKT2
* G1/S-specific cyclin-D1 (CCND1, K04503): human CCND1
* signal transducer and activator of transcription 3 (STAT3, K04692): human STAT3
* receptor tyrosine-protein kinase erbB-2 (ERBB2, HER2, K05083) [EC 2.7.10.1]: human ERBB2
* proto-oncogene tyrosine-protein kinase Met (MET, HGFR, K05099) [EC 2.7.10.1]: human MET
* anaplastic lymphoma kinase (ALK, CD246, K05119) [EC 2.7.10.1]: human ALK
* proto-oncogene tyrosine-protein kinase Ret (RET, K05126) [EC 2.7.10.1]: human RET
* hepatocyte growth factor (HGF, K05460): human HGF
* phosphatidylinositol phospholipase C, gamma-2 (PLCG2, K05859) [EC 3.1.4.11]: human PLCG2
* 3-phosphoinositide dependent protein kinase-1 (PDPK1, K06276) [EC 2.7.11.1]: human PDPK1; budding yeast PKH3, PKH1, PKH2
* retinoblastoma-associated protein (RB1, K06618): human RB1
* transcription factor E2F3 (K06620): human E2F1, E2F3
* cyclin-dependent kinase inhibitor 2A (CDKN2A, P16, K06621): human CDKN2A
* cyclin-dependent kinase inhibitor 1A (CDKN1A, P21, K06625): human CDKN1A
* GTPase KRas (KRAS, KRAS2, K07827): human KRAS; budding yeast RAS2, RAS1
* GTPase NRas (NRAS, K07828): human NRAS
* Ras association domain-containing protein 5 (RASSF5, RAPL, K08015): human RASSF5
* retinoid X receptor alpha (RXRA, NR2B1, K08524): human RXRA
* retinoid X receptor beta (RXRB, NR2B2, K08525): human RXRB
* retinoid X receptor gamma (RXRG, NR2B3, K08526): human RXRG
* retinoic acid receptor beta (RARB, NR1B2, K08528): human RARB
* transforming growth factor, alpha (TGFA, K08774): human TGFA
* A-Raf proto-oncogene serine/threonine-protein kinase (ARAF, ARAF1, K08845) [EC 2.7.11.1]: human ARAF
* transcription factor E2F2 (K09389): human E2F2
* forkhead box protein O3 (FOXO3, K09408): human FOXO3
* Ras association domain-containing protein 1 (RASSF1, K09850): human RASSF1
* DNA damage-binding protein 2 (DDB2, K10140): human DDB2
* kinesin family member 5 (plus-end-directed kinesin ATPase) (KIF5, K10396) [EC 5.6.1.3]: human KIF5A, KIF5B, KIF5C; budding yeast SMY1
* Janus kinase 3 (JAK3, K11218) [EC 2.7.10.2]: human JAK3
* signal transducer and activator of transcription 5A (STAT5A, K11223): human STAT5A
* signal transducer and activator of transcription 5B (STAT5B, K11224): human STAT5B
* Bcl-2 homologous antagonist/killer (BAK, BAK1, K14021): human BAK1
* echinoderm microtubule-associated protein-like 4 (EML4, K15420): human EML4
* transcription factor E2F1 (K17454): human E2F1
* classical protein kinase C beta type (PRKCB, K19662) [EC 2.7.11.13]: human PRKCB
* classical protein kinase C gamma type (PRKCG, K19663) [EC 2.7.11.13]: human PRKCG

Compounds
* Calcium cation (C00076)
* Diacylglycerol (C00165)
* Retinoate (C00777)
* D-myo-Inositol 1,4,5-trisphosphate (C01245)
* Phosphatidylinositol-3,4,5-trisphosphate (C05981)
* 9-cis-Retinoic acid (C15493)

Network elements (human)
* EML4-ALK fusion kinase to RAS-ERK signaling pathway (N00007)
* RET fusion kinase to RAS-ERK signaling pathway (N00008)
* Mutation-activated KRAS/NRAS to ERK signaling pathway (N00012)
* Mutation-activated EGFR to RAS-ERK signaling pathway (N00014)
* ERBB2-overexpression to RAS-ERK signaling pathway (N00022)
* Mutation-activated EGFR to PLCG-ERK signaling pathway (N00024)
* EML4-ALK fusion kinase to PLCG-ERK signaling pathway (N00025)
* Mutation-activated KRAS/NRAS to PI3K signaling pathway (N00032)
* Mutation-activated EGFR to PI3K signaling pathway (N00036)
* EGFR-overexpression to RAS-ERK signaling pathway (N00041)
* EML4-ALK fusion kinase to PI3K signaling pathway (N00047)
* Mutation-inactivated p16(INK4a) to p16-cell cycle G1/S (N00070)
* Loss of RASSF1 to RAS-RASSF1 signaling pathway (N00097)
* EML4-ALK fusion kinase to Jak-STAT signaling pathway (N00105)
* Mutation-inactivated TP53 to transcription (N00115)
* Mutation-activated MET to RAS-ERK signaling pathway (N01062)
* Mutation-activated MET to PI3K signaling pathway (N01063)

Diseases
* Non-small cell lung cancer (H00014)

Related pathways
* MAPK signaling pathway (map04010)
* ErbB signaling pathway (map04012)
* Ras signaling pathway (map04014)
* Calcium signaling pathway (map04020)
* Cell cycle (map04110)
* p53 signaling pathway (map04115)
* PI3K-Akt signaling pathway (map04151)

References
* Osada H and Takahashi T. Genetic alterations of multiple tumor suppressors and oncogenes in the carcinogenesis and progression of lung cancer. Oncogene 21:7421-34 (2002) doi:10.1038/sj.onc.1205802
* Yokota J et al. Genetic alterations responsible for metastatic phenotypes of lung cancer cells. Clin Exp Metastasis 20:189-93 (2003) doi:10.1023/a:1022978932215
* Aviel-Ronen S et al. K-ras mutations in non-small-cell lung carcinoma: a review. Clin Lung Cancer 8:30-8 (2006) doi:10.3816/CLC.2006.n.030
* Pfeifer GP and Dammann R. Methylation of the tumor suppressor gene RASSF1A in human tumors. Biochemistry (Mosc) 70:576-83 (2005) doi:10.1007/s10541-005-0151-y
* Altucci L and Gronemeyer H. The promise of retinoids to fight against cancer. Nat Rev Cancer 1:181-93 (2001) doi:10.1038/35106036
* Virmani AK et al. Promoter methylation and silencing of the retinoic acid receptor-beta gene in lung carcinomas. J Natl Cancer Inst 92:1303-7 (2000) doi:10.1093/jnci/92.16.1303
* Hirsch FR et al. Epidermal growth factor family of receptors in preneoplasia and lung cancer: perspectives for targeted therapies. Lung Cancer 41 Suppl 1:S29-42 (2003) doi:10.1016/S0169-5002(03)00137-5
* Panani AD and Roussos C. Cytogenetic and molecular aspects of lung cancer. Cancer Lett 239:1-9 (2006) doi:10.1016/j.canlet.2005.06.030
* Mitsuuchi Y and Testa JR. Cytogenetics and molecular genetics of lung cancer. Am J Med Genet 115:183-8 (2002) doi:10.1002/ajmg.10692
* Breuer RH et al. Molecular pathology of non-small-cell lung cancer. Respiration 72:313-30 (2005) doi:10.1159/000085376
* Piyathilake CJ et al. Differential expression of growth factors in squamous cell carcinoma and precancerous lesions of the lung. Clin Cancer Res 8:734-44 (2002)
* Awaya H et al. Gene amplification and protein expression of EGFR and HER2 by chromogenic in situ hybridisation and immunohistochemistry in atypical adenomatous hyperplasia and adenocarcinoma of the lung. J Clin Pathol 58:1076-80 (2005) doi:10.1136/jcp.2004.025585
* Soda M et al. Identification of the transforming EML4-ALK fusion gene in non-small-cell lung cancer. Nature 448:561-6 (2007) doi:10.1038/nature05945
* Choi YL et al. Identification of novel isoforms of the EML4-ALK transforming gene in non-small cell lung cancer. Cancer Res 68:4971-6 (2008) doi:10.1158/0008-5472.CAN-07-6158
* Janne PA et al. Factors underlying sensitivity of cancers to small-molecule kinase inhibitors. Nat Rev Drug Discov 8:709-23 (2009) doi:10.1038/nrd2871
* Roskoski R Jr. Anaplastic lymphoma kinase (ALK): structure, oncogenic activation, and pharmacological inhibition. Pharmacol Res 68:68-94 (2013) doi:10.1016/j.phrs.2012.11.007
* Reungwetwattana T et al. Oncogenic pathways, molecularly targeted therapies, and highlighted clinical trials in non-small-cell lung cancer (NSCLC). Clin Lung Cancer 13:252-66 (2012) doi:10.1016/j.cllc.2011.09.004
* Popat S et al. ALK translocation is associated with ALK immunoreactivity and extensive signet-ring morphology in primary lung adenocarcinoma. Lung Cancer 75:300-5 (2012) doi:10.1016/j.lungcan.2011.07.017
* Yoshida A et al. Comprehensive histologic analysis of ALK-rearranged lung carcinomas. Am J Surg Pathol 35:1226-34 (2011) doi:10.1097/PAS.0b013e3182233e06
* Shaozhang Z et al. Detection of EML4-ALK fusion genes in non-small cell lung cancer patients with clinical features associated with EGFR mutations. Genes Chromosomes Cancer 51:925-32 (2012) doi:10.1002/gcc.21976
* Toyooka S et al. Molecular oncology of lung cancer. Gen Thorac Cardiovasc Surg 59:527-37 (2011) doi:10.1007/s11748-010-0743-3
* Koudelakova V et al. Non-small cell lung cancer--genetic predictors. Biomed Pap Med Fac Univ Palacky Olomouc Czech Repub 157:125-36 (2013) doi:10.5507/bp.2013.034
* Takeuchi K. Discovery Stories of RET Fusions in Lung Cancer: A Mini-Review. Front Physiol 10:216 (2019) doi:10.3389/fphys.2019.00216
* Ferrara R et al. Clinical and Translational Implications of RET Rearrangements in Non-Small Cell Lung Cancer. J Thorac Oncol 13:27-45 (2018) doi:10.1016/j.jtho.2017.10.021
* Santoro M et al. RET Gene Fusions in Malignancies of the Thyroid and Other Tissues. Genes (Basel) 11:genes11040424 (2020) doi:10.3390/genes11040424
* PubMed ids linked to this entry: 10944551, 11895903, 11902573, 12379883, 12407699, 12741677, 12867060, 15942304, 15948711, 16112428, 16189154, 16870043, 17625570, 18593892, 19629074, 21753699, 21850578, 21855164, 22154278, 22736493, 23201355, 23733083, 29128428, 30941048, 32326537
